GcvA regulon
Enterobacter sp. 638, RegPrecise 3

Biological process: Glycine metabolism
Effector: Glycine
Regulator family: LysR
Regulator locus tag: Ent638_3254
Regulog: GcvA - Enterobacteriales
Regulator type: Transcription factor
Regulation mode: dual
Size: 4 genes in 2 operons
Method: comparative genomics reconstruction; positions are relative to the first gene's start codon

Regulated operons:
Operon gcvT-gcvH-gcvP
  Sites: TTGAAATATTCTAAT at -369 (score 5.2); ATTAGATTATCTAAT at -337 (score 5.1)
  gcvT (Ent638_3324): Aminomethyltransferase (glycine cleavage system T protein) (EC 2.1.2.10)
  gcvH (Ent638_3323): Glycine cleavage system H protein
  gcvP (Ent638_3322): Glycine dehydrogenase [decarboxylating] (glycine cleavage system P protein) (EC 1.4.4.2)
Operon gcvA
  Site: ATAAAAAAAACTAAT at -71 (score 5.4)
  gcvA (Ent638_3254): Glycine cleavage system transcriptional activator GcvA
